Pathway figure: 1,25(OH)2D3-induced signaling pathways involved in the regulation of cell proliferation, apoptosis, and inflammation in cancer
Paper: Vitamin D: Metabolism, Molecular Mechanism of Action, and Pleiotropic Effects. Sylvia Christakos, et al. Physiol Rev. 2016 Jan;96(1):365-408. PMC4839493, Figure 7
Automatic matches of the figure's words to Homo sapiens gene names (unchecked): EGFR, APC, BAX, CA1, CAT, VDR, CCND1, IL6, CDK2, CDH1

Caption: 1,25(OH)2D3-induced signaling pathways involved in the regulation of cell proliferation, apoptosis, and inflammation in cancer. 1,25(OH)2D3 hampers the transition from the G1 to the S phase of the cell cycle either directly, through upregulation of different cyclin-dependent kinase inhibitors, or indirectly through the induction of other growth factors (e.g., TGF-β, EGF). In addition, 1,25(OH)2D3 induces apoptosis through activation of the intrinsic apoptotic pathway or by interference with other signaling pathways such as TNF-α, EGF, β-catenin, and prostaglandins. 1,25(OH)2D3 has also an immunosuppressive activity, as indicated by the repression of NFκB-mediated gene transcription, which results in a suppressed production of inflammatory cytokines, such as IL-1, IL-6, IL-8, and TNF-α.
